Reaction: (S)-1-pyrroline-5-carboxylate (MNXM1105060) + NADP(+) (MNXM5) = NADPH (MNXM738702) + L-glutamate (MNXM741173)
Not balanced or not checked.
Compounds:
- (S)-1-pyrroline-5-carboxylate (MNXM1105060; chebi:17388), C5H6NO2, charge -1, SMILES O=C([O-])[C@@H]1CCC=N1
- NADP(+) (MNXM5; chebi:58349), C21H25N7O17P3, charge -3, SMILES NC(=O)C1=CC=C[N+]([C@@H]2O[C@H](COP(=O)([O-])OP(=O)([O-])OC[C@H]3O[C@@H](N4C=NC5=C4N=CN=C5N)[C@H](OP(=O)([O-])[O-])[C@@H]3O)[C@@H](O)[C@H]2O)=C1
- NADPH (MNXM738702; chebi:57783), C21H26N7O17P3, charge -4, SMILES NC(=O)C1=CN([C@@H]2O[C@H](COP(=O)([O-])OP(=O)([O-])OC[C@H]3O[C@@H](N4C=NC5=C4N=CN=C5N)[C@H](OP(=O)([O-])[O-])[C@@H]3O)[C@@H](O)[C@H]2O)C=CC1
- L-glutamate (MNXM741173; chebi:29985), C5H8NO4, charge -1, SMILES [NH3+][C@@H](CCC(=O)[O-])C(=O)[O-]

The same reaction in each source database:
- ModelSEED: NADP + 1-Pyrroline-5-carboxylate = NADPH + L-Glutamate

Names: RXNQT-4140-(NADP); reac_1261

Source identifiers: ModelSEED rxn31051
MetaNetX MNXR179611
